Candidate Homo sapiens genes, from OCR of the figure and alias matching: CSH1, ATP6AP1, FGFR3

Caption: This model also includes genes that are up-regulated in both the opaque and white responses, and therefore contain both an OPRE and a WPRE in their promoters. The two pathways share the same components from receptor through the MAP kinase cascade . However, there are two differences, circled in red. First, an extra region of the first intracellular loop (ICI) is essential for the white, but not the opaque response . Second, the transcription factor targeted by the pathway is CPH1 in the opaque response and a still unidentified factor in the white response .
Paper: Genes Selectively Up-Regulated by Pheromone in White Cells Are Involved in Biofilm Formation in Candida albicans . Nidhi Sahni, et al. PLoS Pathog. 2009 Oct;5(10):e1000601. PMC2745568, Figure 9
Pathway figure: Genes Selectively Up-Regulated by Pheromone in White Cells Are Involved in Biofilm Formation in Candida albicans
